MNXR143359: Transport of 15(S)-HPETE, Diffusion

Reaction: (15S)-hydroperoxy-(5Z,8Z,11Z,13E)-eicosatetraenoate (MNXM730447) [side 1] = (15S)-hydroperoxy-(5Z,8Z,11Z,13E)-eicosatetraenoate (MNXM730447) [side 2]
Mass and charge balanced. Transport between compartments.
Compounds:
- (15S)-hydroperoxy-(5Z,8Z,11Z,13E)-eicosatetraenoate (MNXM730447; chebi:57446), C20H31O4, charge -1, SMILES CCCCC[C@@H](/C=C/C=C\C/C=C\C/C=C\CCCC(=O)[O-])OO

The same reaction in each source database:
- BiGG 15HPETUPKt (Transport of 15(S)-HPETE, Diffusion): 15-Hydroperoxyeicosatetraenoic acid [cytosol] = 15-Hydroperoxyeicosatetraenoic acid [extracellular]
- BiGG DM_15HPET_n (Demand for 15S-Hydroperoxyeicosatetraenoate, Nuclear): 15-Hydroperoxyeicosatetraenoic acid [model boundary] = 15-Hydroperoxyeicosatetraenoic acid [nucleus]
- BiGG DM_15HPET_r (Demand for 15S-Hydroperoxyeicosatetraenoate, Endoplasmic Reticulum): 15-Hydroperoxyeicosatetraenoic acid [model boundary] = 15-Hydroperoxyeicosatetraenoic acid [endoplasmic reticulum]
- BiGG DM_15HPET_x (Demand for 15S-Hydroperoxyeicosatetraenoate, Peroxisomal): 15-Hydroperoxyeicosatetraenoic acid [model boundary] = 15-Hydroperoxyeicosatetraenoic acid [peroxisome]
- BiGG EX_15HPET_e (Exchange of 15(S)-HPETE): 15-Hydroperoxyeicosatetraenoic acid [model boundary] = 15-Hydroperoxyeicosatetraenoic acid [extracellular]
- BiGG SK_15HPET_c (Sink 15HPET): 15-Hydroperoxyeicosatetraenoic acid [model boundary] = 15-Hydroperoxyeicosatetraenoic acid [cytosol]
- VMH 15HPETUPKt: 15(S)-HPETE(1-) [extracellular] => 15(S)-HPETE(1-) [cytosol]
